Reduction, progesterone uptake, decresed maturation leads to Impaired ovulation
Key event relationship 1989, AOP-Wiki
Upstream event: Reduction, progesterone uptake, decresed maturation
Downstream event: Impaired ovulation

Part of:
- Luteinizing hormone receptor antagonism leading to reproductive dysfunction (AOP 309)